Kinetic measurements of one enzymatic reaction
Aspergillus fumigatus: Acid--amino-acid ligases (peptide synthases) (EC 6.3.2), fmqA (Q4WLW5). Source: Anthranilate-activating modules from fungal nonribosomal peptide assembly lines (PMID 20225828).
  - forward direction; rate law Michaelis-Menten; recombinant; 25 °C; concentration(ATP) 0 to 0.0025 M, Vmax 5.167e-12 ± 4e-13 mol/s, concentration(unknown compound) 5e-06 M, kcat/Km(ATP) 45 M^-1 s^-1, Km(ATP) 0.00023 ± 6.3e-05 M, kcat 0.0105 ± 0.0008 s^-1
  - forward direction; rate law Michaelis-Menten; recombinant; 25 °C; concentration(Anthranilate) 0 to 0.001 M, kcat/Km(Anthranilate) 533.3 M^-1 s^-1, kcat 0.0095 ± 0.0003167 s^-1, Km(Anthranilate) 1.8e-05 ± 2.5e-06 M, Vmax 4.667e-12 ± 1.55e-13 mol/s, concentration(unknown compound) 5e-06 M

Reaction: ATP + Anthranilate <-> Diphosphate + 2-Aminobenzoyl-AMP (SABIO-RK)